iECB_1328: Membrane Lipid Metabolism
Organism: Escherichia coli B str. REL606
52 reactions and 15 genes.

- Butanoyl-CoA + FAD ⇌ Crotonoyl-CoA + FADH2 in the cytosol. Acyl-CoA dehydrogenase (butanoyl-CoA) (EC 1.3.99.3, 1.3.8.1, 1.3.99.-, 1.3.3.6, 1.3.8.7), encoded by fadE. Rhea 24006, 30733; KEGG R01175; MetaNetX MNXR95302.
- (S)-3-Hydroxybutanoyl-CoA ⇌ Crotonoyl-CoA + H2O in the cytosol. 3-hydroxyacyl-CoA dehydratase (3-hydroxybutanoyl-CoA) (EC 4.2.1.150, 4.2.1.17, 4.2.1.55), encoded by fadB or yfcX. Rhea 26559, 26558; KEGG R03026; MetaNetX MNXR97883.
- FAD + Hexanoyl-CoA (n-C6:0CoA) ⇌ FADH2 + Trans-Hex-2-enoyl-CoA in the cytosol. Acyl-CoA dehydrogenase (hexanoyl-CoA) (EC 1.3.99.3), encoded by fadE. MetaNetX MNXR95303.
- (S)-3-Hydroxyhexanoyl-CoA ⇌ H2O + Trans-Hex-2-enoyl-CoA in the cytosol. 3-hydroxyacyl-CoA dehydratase (3-hydroxyhexanoyl-CoA) (EC 4.2.1.17, 4.2.1.74), encoded by fadB or yfcX. Rhea 30548, 30547; KEGG R04749; MetaNetX MNXR97886.
- FAD + Octanoyl-CoA (n-C8:0CoA) ⇌ FADH2 + Trans-Oct-2-enoyl-CoA in the cytosol. Acyl-CoA dehydrogenase (octanoyl-CoA) (EC 1.3.99.3, 1.3.99.-, 1.3.3.6, 1.3.8.8, 1.3.8.7), encoded by fadE. Rhea 48182, 30945; KEGG R03777; MetaNetX MNXR95304.
- (S)-3-Hydroxyoctanoyl-CoA ⇌ H2O + Trans-Oct-2-enoyl-CoA in the cytosol. 3-hydroxyacyl-CoA dehydratase (3-hydroxyoctanoyl-CoA) (EC 4.2.1.17, 4.2.1.74), encoded by fadB or yfcX. Rhea 31202, 31200; KEGG R04746; MetaNetX MNXR97888.
- Decanoyl-CoA (n-C10:0CoA) + FAD ⇌ Trans-Dec-2-enoyl-CoA + FADH2 in the cytosol. Acyl-CoA dehydrogenase (decanoyl-CoA) (EC 1.3.99.3), encoded by fadE. MetaNetX MNXR95298.
- (S)-3-Hydroxydecanoyl-CoA ⇌ Trans-Dec-2-enoyl-CoA + H2O in the cytosol. 3-hydroxyacyl-CoA dehydratase (3-hydroxydecanoyl-CoA) (EC 4.2.1.17, 4.2.1.74), encoded by fadB or yfcX. Rhea 31193, 31191; KEGG R04744; MetaNetX MNXR97889.
- Dodecanoyl-CoA (n-C12:0CoA) + FAD ⇌ Trans-Dodec-2-enoyl-CoA + FADH2 in the cytosol. Acyl-CoA dehydrogenase (dodecanoyl-CoA) (EC 1.3.99.3, 1.3.99.-, 1.3.3.6, 1.3.8.8, 1.3.8.7), encoded by fadE. Rhea 47298, 47296; KEGG R03857; MetaNetX MNXR95299.
- (S)-3-Hydroxydodecanoyl-CoA ⇌ Trans-Dodec-2-enoyl-CoA + H2O in the cytosol. 3-hydroxyacyl-CoA dehydratase (3-hydroxydodecanoyl-CoA) (EC 4.2.1.17, 4.2.1.74), encoded by fadB or yfcX. Rhea 31078, 31075; KEGG R04170; MetaNetX MNXR97890.
- FAD + Tetradecanoyl-CoA (n-C14:0CoA) ⇌ FADH2 + Trans-Tetradec-2-enoyl-CoA in the cytosol. Acyl-CoA dehydrogenase (tetradecanoyl-CoA) (EC 1.3.99.3, 1.3.8.9, 1.3.99.-, 1.3.3.6, 1.3.8.8, 1.3.8.7), encoded by fadE. Rhea 28361, 28358; KEGG R03990; MetaNetX MNXR95300.
- Tetradecenoyl-CoA (n-C14:1CoA) ⇌ Trans-Tetradec-2-enoyl-CoA in the cytosol. 3-cis-2-trans-enoyl-CoA isomerase (EC 5.3.3.8), encoded by fadB. MetaNetX MNXR96940.
- (S)-3-Hydroxytetradecanoyl-CoA ⇌ H2O + Trans-Tetradec-2-enoyl-CoA in the cytosol. 3-hydroxyacyl-CoA dehydratase (3-hydroxytetradecanoyl-CoA) (EC 4.2.1.17, 4.2.1.74), encoded by fadB or yfcX. Rhea 31173, 31171; KEGG R04740; MetaNetX MNXR97891.
- FAD + Stearoyl-CoA (n-C18:0CoA) ⇌ FADH2 + Trans-Octadec-2-enoyl-CoA in the cytosol. Acyl-CoA dehydrogenase (octadecanoyl-CoA), encoded by fadE. Rhea 40846, 47240; MetaNetX MNXR95317.
- Octadecenoyl-CoA (n-C18:1CoA) ⇌ Trans-Octadec-2-enoyl-CoA in the cytosol. 3-cis-2-trans-enoyl-CoA isomerase (EC 5.3.3.8), encoded by fadB. MetaNetX MNXR96942.
- (S)-3-Hydroxyoctadecanoyl-CoA ⇌ H2O + Trans-Octadec-2-enoyl-CoA in the cytosol. 3-hydroxyacyl-CoA dehydratase (3-hydroxyoctadecanoyl-CoA) (EC 4.2.1.134, 4.2.1.17), encoded by fadB or yfcX. MetaNetX MNXR97893.
- Hexadecenoyl-CoA (n-C16:1CoA) ⇌ Trans-Hexadec-2-enoyl-CoA in the cytosol. 3-cis-2-trans-enoyl-CoA isomerase (EC 5.3.3.8), encoded by fadB. MetaNetX MNXR96941.
- FAD + Palmitoyl-CoA (n-C16:0CoA) ⇌ FADH2 + Trans-Hexadec-2-enoyl-CoA in the cytosol. Acyl-CoA dehydrogenase (hexadecanoyl-CoA) (EC 1.3.99.3, 1.3.8.9, 1.3.99.-, 1.3.3.6, 1.3.8.8, 1.3.8.7), encoded by fadE. Rhea 43449, 30748; KEGG R01279; MetaNetX MNXR95301.
- (S)-3-Hydroxyhexadecanoyl-CoA ⇌ H2O + Trans-Hexadec-2-enoyl-CoA in the cytosol. 3-hydroxyacyl-CoA dehydratase (3-hydroxyhexadecanoyl-CoA) (EC 4.2.1.17, 4.2.1.74), encoded by fadB or yfcX. Rhea 31163, 31166; KEGG R04738; MetaNetX MNXR97892.
- Octadecenoyl-CoA (n-C18:1CoA) → Trans-Octadec-2-enoyl-CoA in the cytosol. 3-cis-2-trans-enoyl-CoA isomerase (EC 5.3.3.8), encoded by fadB. MetaNetX MNXR96942.
- Hexadecenoyl-CoA (n-C16:1CoA) → Trans-Hexadec-2-enoyl-CoA in the cytosol. 3-cis-2-trans-enoyl-CoA isomerase (EC 5.3.3.8), encoded by fadB. MetaNetX MNXR96941.
- Tetradecenoyl-CoA (n-C14:1CoA) → Trans-Tetradec-2-enoyl-CoA in the cytosol. 3-cis-2-trans-enoyl-CoA isomerase (EC 5.3.3.8), encoded by fadB. MetaNetX MNXR96940.
- 2 Acetyl-CoA ⇌ Acetoacetyl-CoA + CoA in the cytosol. Acetyl-CoA C-acetyltransferase (EC 2.3.1.9), encoded by atoB or yfcY or fadA. Rhea 21038, 21037; KEGG R00238; MetaNetX MNXR95194.
- Acetoacetyl-CoA + H+ + NADH ⇌ (S)-3-Hydroxybutanoyl-CoA + NAD+ in the cytosol. 3-hydroxyacyl-CoA dehydrogenase (acetoacetyl-CoA) (EC 1.1.1.35), encoded by fadB or yfcX. Rhea 30801, 30802; KEGG R01975; MetaNetX MNXR100541.
- (S)-3-Hydroxybutanoyl-CoA + NAD+ → Acetoacetyl-CoA + H+ + NADH in the cytosol. 3-hydroxyacyl-CoA dehydrogenase (acetoacetyl-CoA) (EC 1.1.1.35), encoded by fadB or yfcX. Rhea 30801, 30802; KEGG R01975; MetaNetX MNXR100541.
- Acetyl-CoA + ATP + Bicarbonate → ADP + H+ + Malonyl CoA + Phosphate in the cytosol. Acetyl-CoA carboxylase (EC 6.4.1.2), encoded by accA and accD and accB and accC. Rhea 11308, 11311; KEGG R00742; MetaNetX MNXR95219.
- Acyl carrier protein + Malonyl CoA ⇌ CoA + Malonyl-[acyl-carrier protein] in the cytosol. Malonyl-CoA-ACP transacylase (EC 2.3.1.85, 2.3.1.86, 2.3.1.0, 2.3.1.39, 2.3.1.-), encoded by acpP and fabD. KEGG R01626; MetaNetX MNXR101421.
- Acetyl-ACP + H+ + Malonyl-[acyl-carrier protein] → Acyl carrier protein + Acetoacetyl-ACP + CO2 in the cytosol. Beta-ketoacyl-ACP synthase (EC 2.3.1.180, 2.3.1.85, 2.3.1.86, 2.3.1.179, 2.3.1.-, 2.3.1.41), encoded by fabB or fabF. KEGG R04355; MetaNetX MNXR100912.
- Acyl carrier protein + Acetyl-CoA ⇌ Acetyl-ACP + CoA in the cytosol. Acetyl-CoA ACP transacylase (EC 2.3.1.180, 2.3.1.85, 2.3.1.86, 2.3.1.179, 2.3.1.-, 2.3.1.38, 2.3.1.41), encoded by acpP and fabH. KEGG R01624; MetaNetX MNXR95376.
- Acetyl-CoA + H+ + Malonyl-[acyl-carrier protein] → Acetoacetyl-ACP + CO2 + CoA in the cytosol. Beta-ketoacyl-ACP synthase (2) (EC 2.3.1.180), encoded by fabH. KEGG R10707; MetaNetX MNXR100913.
- H+ + Malonyl-[acyl-carrier protein] → Acetyl-ACP + CO2 in the cytosol. Malonyl-ACP decarboxylase (EC 4.1.1.87), encoded by fabB. KEGG R09482; MetaNetX MNXR101327.
- Acetyl-CoA + Butanoyl-CoA ⇌ 3-Oxohexanoyl-CoA + CoA in the cytosol. Acetyl-CoA C-acyltransferase (butanoyl-CoA) (r) (EC 2.3.1.9, 2.3.1.16), encoded by yfcY or fadA. Rhea 31114, 31113; KEGG R01177; MetaNetX MNXR95196.
- 3-Oxohexanoyl-CoA + H+ + NADH ⇌ (S)-3-Hydroxyhexanoyl-CoA + NAD+ in the cytosol. 3-hydroxyacyl-CoA dehydrogenase (3-oxohexanoyl-CoA) (EC 1.1.1.35, 1.1.1.211), encoded by fadB or yfcX. Rhea 31145, 31144; KEGG R04748; MetaNetX MNXR100543.
- (S)-3-Hydroxyhexanoyl-CoA + NAD+ → 3-Oxohexanoyl-CoA + H+ + NADH in the cytosol. 3-hydroxyacyl-CoA dehydrogenase (3-oxohexanoyl-CoA) (EC 1.1.1.35, 1.1.1.211), encoded by fadB or yfcX. Rhea 31145, 31144; KEGG R04748; MetaNetX MNXR100543.
- Acetyl-CoA + Hexanoyl-CoA (n-C6:0CoA) ⇌ 3-Oxooctanoyl-CoA + CoA in the cytosol. Acetyl-CoA C-acyltransferase (hexanoyl-CoA) (r) (EC 2.3.1.9), encoded by yfcY or fadA. MetaNetX MNXR95197.
- 3-Oxooctanoyl-CoA + H+ + NADH ⇌ (S)-3-Hydroxyoctanoyl-CoA + NAD+ in the cytosol. 3-hydroxyacyl-CoA dehydrogenase (3-oxooctanoyl-CoA) (EC 1.1.1.35, 1.1.1.211), encoded by fadB or yfcX. Rhea 31196, 31198; KEGG R04745; MetaNetX MNXR100544.
- (S)-3-Hydroxyoctanoyl-CoA + NAD+ → 3-Oxooctanoyl-CoA + H+ + NADH in the cytosol. 3-hydroxyacyl-CoA dehydrogenase (3-oxooctanoyl-CoA) (EC 1.1.1.35, 1.1.1.211), encoded by yfcX or fadB. Rhea 31196, 31198; KEGG R04745; MetaNetX MNXR100544.
- Acetyl-CoA + Octanoyl-CoA (n-C8:0CoA) ⇌ 3-Oxodecanoyl-CoA + CoA in the cytosol. Acetyl-CoA C-acyltransferase (octanoyl-CoA) (r) (EC 2.3.1.9, 2.3.1.16), encoded by yfcY or fadA. Rhea 31087, 31089; KEGG R03778; MetaNetX MNXR95198.
- 3-Oxodecanoyl-CoA + H+ + NADH ⇌ (S)-3-Hydroxydecanoyl-CoA + NAD+ in the cytosol. 3-hydroxyacyl-CoA dehydrogenase (3-oxodecanoyl-CoA) (EC 1.1.1.35, 1.1.1.211), encoded by fadB or yfcX. Rhea 31190, 31187; KEGG R04743; MetaNetX MNXR100545.
- (S)-3-Hydroxydecanoyl-CoA + NAD+ → 3-Oxodecanoyl-CoA + H+ + NADH in the cytosol. 3-hydroxyacyl-CoA dehydrogenase (3-oxodecanoyl-CoA) (EC 1.1.1.35, 1.1.1.211), encoded by fadB or yfcX. Rhea 31190, 31187; KEGG R04743; MetaNetX MNXR100545.
- Acetyl-CoA + Decanoyl-CoA (n-C10:0CoA) ⇌ 3-Oxododecanoyl-CoA + CoA in the cytosol. Acetyl-CoA C-acyltransferase (decanoyl-CoA) (r) (EC 2.3.1.9), encoded by yfcY or fadA. MetaNetX MNXR95199.
- 3-Oxododecanoyl-CoA + H+ + NADH ⇌ (S)-3-Hydroxydodecanoyl-CoA + NAD+ in the cytosol. 3-hydroxyacyl-CoA dehydrogenase (3-oxododecanoyl-CoA) (EC 1.1.1.35, 1.1.1.211), encoded by fadB or yfcX. Rhea 31182, 31181; KEGG R04741; MetaNetX MNXR100546.
- (S)-3-Hydroxydodecanoyl-CoA + NAD+ → 3-Oxododecanoyl-CoA + H+ + NADH in the cytosol. 3-hydroxyacyl-CoA dehydrogenase (3-oxododecanoyl-CoA) (EC 1.1.1.35, 1.1.1.211), encoded by fadB or yfcX. Rhea 31182, 31181; KEGG R04741; MetaNetX MNXR100546.
- Acetyl-CoA + Dodecanoyl-CoA (n-C12:0CoA) ⇌ 3-Oxotetradecanoyl-CoA + CoA in the cytosol. Acetyl-CoA C-acyltransferase (dodecanoyl-CoA) (r) (EC 2.3.1.9, 2.3.1.16), encoded by yfcY or fadA. Rhea 31093, 31094; KEGG R03858; MetaNetX MNXR95201.
- 3-Oxotetradecanoyl-CoA + H+ + NADH ⇌ (S)-3-Hydroxytetradecanoyl-CoA + NAD+ in the cytosol. 3-hydroxyacyl-CoA dehydrogenase (3-oxotetradecanoyl-CoA) (EC 1.1.1.35, 1.1.1.211), encoded by fadB or yfcX. Rhea 31169, 31167; KEGG R04739; MetaNetX MNXR100547.
- (S)-3-Hydroxytetradecanoyl-CoA + NAD+ → 3-Oxotetradecanoyl-CoA + H+ + NADH in the cytosol. 3-hydroxyacyl-CoA dehydrogenase (3-oxotetradecanoyl-CoA) (EC 1.1.1.35, 1.1.1.211), encoded by fadB or yfcX. Rhea 31169, 31167; KEGG R04739; MetaNetX MNXR100547.
- Acetyl-CoA + Tetradecanoyl-CoA (n-C14:0CoA) ⇌ 3-Oxohexadecanoyl-CoA + CoA in the cytosol. Acetyl-CoA C-acyltransferase (tetradecanoyl-CoA) (r) (EC 2.3.1.9, 2.3.1.16, 2.3.1.155), encoded by yfcY or fadA. Rhea 18163, 18164; KEGG R03991; MetaNetX MNXR95203.
- 3-Oxohexadecanoyl-CoA + H+ + NADH ⇌ (S)-3-Hydroxyhexadecanoyl-CoA + NAD+ in the cytosol. 3-hydroxyacyl-CoA dehydrogenase (3-oxohexadecanoyl-CoA) (EC 1.1.1.35, 1.1.1.211), encoded by fadB or yfcX. Rhea 31161, 31160; KEGG R04737; MetaNetX MNXR100548.
- (S)-3-Hydroxyhexadecanoyl-CoA + NAD+ → 3-Oxohexadecanoyl-CoA + H+ + NADH in the cytosol. 3-hydroxyacyl-CoA dehydrogenase (3-oxohexadecanoyl-CoA) (EC 1.1.1.35, 1.1.1.211), encoded by fadB or yfcX. Rhea 31161, 31160; KEGG R04737; MetaNetX MNXR100548.
- 3-Oxooctadecanoyl-CoA + CoA ⇌ Acetyl-CoA + Palmitoyl-CoA (n-C16:0CoA) in the cytosol. Acetyl-CoA acyltransferase (hexadecanoyl-CoA), (r), encoded by yfcY or fadA. Rhea 35282, 35280; MetaNetX MNXR95204.
- 3-Oxooctadecanoyl-CoA + H+ + NADH ⇌ (S)-3-Hydroxyoctadecanoyl-CoA + NAD+ in the cytosol. 3-hydroxyacyl-CoA dehydrogenase (3-oxooctadecanoyl-CoA), peroxisomal (EC 1.1.1.35), encoded by fadB or yfcX. MetaNetX MNXR100549.
- (S)-3-Hydroxyoctadecanoyl-CoA + NAD+ → 3-Oxooctadecanoyl-CoA + H+ + NADH in the cytosol. 3-hydroxyacyl-CoA dehydrogenase (3-oxooctadecanoyl-CoA) (EC 1.1.1.35), encoded by fadB or yfcX. MetaNetX MNXR100549.

Genes: atoB, yfcY, fadA, accA, accD, accB, accC, fadE, acpP, fabH, fadB, yfcX, fabB, fabF, fabD